Caption: LLPS-mediated metabolic plasticity(I) Heterogeneous nuclear ribonucleoprotein L (hnRNPL) undergoes LLPS to form transcriptional condensates at the PIK3CB promoter. This enrichment enhances PIK3CB expression, subsequently activating the AKT signaling pathway to promote glycolysis. (II) Accumulated glycogen drives the formation of biomolecular condensates that sequester key Hippo kinases. This spatial partitioning inactivates the Hippo signaling pathway, thereby triggering the nuclear translocation of YAP to sustain tumor cell proliferation. (III) Therapeutic stressors, including drugs, radiation, and starvation, elevate reactive oxygen species (ROS) levels. Elevated ROS triggers the formation and accumulation of lipid droplets (LDs), which serve as an antioxidant buffer. This process protects tumor cells from ferroptosis and enhances metabolic adaptation to treatment. Created in https://BioRender.com
Paper: Liquid-liquid phase separation in cancer therapy resistance. Peng Hu, et al. iScience. 2026 Apr 17;29(4). PMC13091035, F4
Pathway figure: LLPS-mediated metabolic plasticity(I) Heterogeneous nuclear ribonucleoprotein L (hnRNPL) undergoes LLPS to form transcriptional condensates at the PIK3CB promoter
